Curated chemical-gene interactions, Comparative Toxicogenomics Database
Organism: Mus musculus

The compound results in decreased expression of protein:
- Ddit3, Hspa5 (PMID 28698385)

The compound results in decreased phosphorylation of protein:
- Eif2ak3, Eif2s1 (PMID 28698385)

Compound: SR1001 (MeSH C558809)
